# NOTCH3 (notch receptor 3)

Organism: Homo sapiens
Source: OmniPath curated transcription factor targets

Targets, with the resources that list them (3):
- APOD (apolipoprotein D): TRRUST; PMID 21705670
- ASPH (aspartate beta-hydroxylase): TRRUST; PMID 21504125
- HES1 (hes family bHLH transcription factor 1): TRRUST; PMID 22117196
